Acox3 (Peroxisomal acyl-coenzyme A oxidase 3, Q63448), Rattus norvegicus

Lipid metabolism enzyme curated in SwissLipids (SLP:000000545). Curated reactions: 4.

- (2S)-pristanoyl-CoA(4-) + O2 => (2E)-pristenoyl-CoA + H2O2 [RHEA:40460]
- hexadecanoyl-CoA + O2 => H2O2 + (2E)-hexadecenoyl-CoA [RHEA:40168]
- O2 + hexadecanedioyl-CoA => (2E)-hexadecenedioyl-CoA + H2O2 [RHEA:40276]
- O2 + tetracosanoyl-CoA => H2O2 + (2E)-tetracosenoyl-CoA [RHEA:40320]